SON: innate immunity interactions
Curated in InnateDB. Organism: Homo sapiens.

- BMI1 physically associates with SON (physical association). coimmunoprecipitation, epithelial cell, prostate gland, PMID 24457600
- EEB physically associates with SON (physical association). anti bait coimmunoprecipitation, epithelial cell, prostate gland, PMID 24457600
- RNF2 (RING1B) physically associates with SON (physical association). anti bait coimmunoprecipitation, epithelial cell, prostate gland, PMID 24457600